Caption: Metabolic pathway of l-cysteine sulfinic acid (2) generated from l-Cys (1) by CDO
Paper: Unusual cysteine modifications in natural product biosynthesis. Yaojie Gao, et al. RSC Chem Biol. 2024 Feb 9;5(4). PMC10989515, F1
Pathway figure: Metabolic pathway of l-cysteine sulfinic acid (2) generated from l-Cys (1) by CDO
